Ortholog: cysteine proteinase superfamily protein
KEGG ortholog K29017
Symbol: THI

## Genes in model organisms
- Arabidopsis thaliana (thale cress): AT1G06260
